Pathway figure: Cell-free reconstitution reveals the molecular mechanisms for the initiation of secondary siRNA biogenesis in plants
Paper: Cell-free reconstitution reveals the molecular mechanisms for the initiation of secondary siRNA biogenesis in plants. Yuriki Sakurai, et al. Proc Natl Acad Sci U S A. 2021 Aug 3;118(31):e2102889118. PMC8346886, F6
Text mining of the figure suggests these Homo sapiens genes: AGO1

Caption: A model for the initiation of tasiRNA biogenesis. The precursor RNA bound to the initiator RISC—22-nt small RNA-loaded AGO1 or miR390-AGO7—interacts with SGS3s, which form liquid droplets. Then, SDE5 pulls RDR6 into the droplets by transiently interacting with AGO1/7, SGS3, and RDR6. In the two-hit pathway, removal of poly(A) tail by the cleavage of the 3′ target site promotes dsRNA synthesis. In this process, the 4-nucleotide mismatches between miR390 and the 3′ site are critical for the rapid release of the SGS3-miR390-AGO7 complex from the cleavage site. If the complementarity is too strong, the complex remaining at the 3′ cleavage site completely inhibits both dsRNA synthesis and tasiRNA production. In the one-hit pathway, although the poly(A) tail represses dsRNA synthesis, a small amount of tasiRNAs are generated. Such a low level of tasiRNAs cleave the target mRNA in cis, creating nonpolyadenylated 3′ ends favored by RDR6. As the heteroduplex of the 3′ half of tasiRNAs and the 5′ half of these binding sites are as weak as that of the 3′ half of miR390 and the 5′ half of the 3′ binding site in wild-type TAS3, tasiRNA-AGO1 complex can rapidly dissociate from the cleavage site.
